Influence of Peptide Conjugation Sites on Lunatin–Alumina Nanoparticles: Implications for Membrane Interaction and Antimicrobial Activity
Influence of Peptide Conjugation Sites on Lunatin–Alumina Nanoparticles: Implications for Membrane Interaction and Antimicrobial Activity. Carolina Silva Ferreira, et al. Pharmaceuticals (Basel). 2025 Jul;18(7). PMC12299903, F1

Synthetic pathway to obtain alumina nanobiostructures based on EAAA-Lun-1 and Lun-1- AAAE peptides
